# HypR regulon

Organism: Aeromonas salmonicida subsp. salmonicida A449
Source: RegPrecise 3
Regulator type: Transcription factor
Regulation mode: activator (repressor)
Size: 3 genes in 2 operons
Method: comparative genomics reconstruction; positions are relative to the first gene's start codon

Regulated operons:
Operon putA
  Sites: ATTGTATACAAA at -204 (score 5.2); ATTGTATACATT at -77 (score 4.9)
  putA (ASA_0767): Proline dehydrogenase (EC 1.5.99.8) (Proline oxidase) / Delta-1-pyrroline-5-carboxylate dehydrogenase (EC 1.5.1.12)
Operon hypR-ampP
  Site: ACTTTATACAAT at -47 (score 4.4)
  hypR (ASA_3770): Predicted regulator for proline and hydrohyproline utilization, GntR family
  ampP (ASA_3769): Xaa-Pro aminopeptidase (EC 3.4.11.9)

Biological process: Proline and 4-hydrohyproline utilization
Effector: Proline; 4-hydroxyproline
Regulator family: GntR/Others
Regulator locus tag: ASA_3770
Regulog: HypR - Psychromonadaceae/Aeromonadales
